One subsystem of iCstr1115FB23 (BioModels MODEL2304270002), a genome-scale metabolic model of Corynebacterium striatum: 1 reaction.

1. 4-hydroxy-2-oxopentanoate aldolase, EC 4.1.2.n4, 4.1.3.39
   4-Hydroxy-2-oxopentanoate => Acetaldehyde + Pyruvate  (default)

Subsystem: Dioxin degradation